Cnksr2 (MGI:MGI:2661175)
Organism: Mus musculus
Type: Gene Ontology causal activity model

Annotated activities:
- Cnksr2 acts causally upstream of or within intracellular signal transduction [sequence orthology: GO_REF:0000008]
- Cnksr2 has protein kinase binding [sequence orthology: GO_REF:0000008]
Other statements:
- Cnksr2 (located in plasma membrane) [sequence orthology: GO_REF:0000008]
- Cnksr2 (located in postsynaptic density) [direct assay: PMID 17114649]